Curated chemical-gene interactions, Comparative Toxicogenomics Database
Organism: Homo sapiens

The compound results in decreased activity of protein:
- CYP1A1 (PMID 33814510)

Compound: Milnacipran (MeSH D000078764)
